Reaction: NADH + protoasukamycin + H(+) + O2 = 4-hydroxyprotoasukamycin + NAD(+) + H2O
Mass and charge balanced.
Compounds:
- NADH (MNXM10; chebi:57945), C21H27N7O14P2, charge -2, SMILES NC(=O)C1=CN([C@@H]2O[C@H](COP(=O)([O-])OP(=O)([O-])OC[C@H]3O[C@@H](N4C=NC5=C4N=CN=C5N)[C@H](O)[C@@H]3O)[C@@H](O)[C@H]2O)C=CC1
- protoasukamycin (MNXM162864; chebi:90901), C31H34N2O5, charge 0, SMILES O=C(/C=C/C=C/C=C/C1CCCCC1)NC1=CC(/C=C/C=C/C=C/C(=O)NC2=C(O)CCC2=O)=CC=C1O
- H(+) (MNXM1; mnx:PROTON), H, charge 1, SMILES [H+]
- O2 (MNXM735438; chebi:15379), O2, charge 0, SMILES O=O
- 4-hydroxyprotoasukamycin (MNXM162739; chebi:90902), C31H34N2O6, charge 0, SMILES O=C(/C=C/C=C/C=C/C1CCCCC1)NC1=C[C@@](O)(/C=C/C=C/C=C/C(=O)NC2=C(O)CCC2=O)C=CC1=O
- NAD(+) (MNXM8; chebi:57540), C21H26N7O14P2, charge -1, SMILES NC(=O)C1=CC=C[N+]([C@@H]2O[C@H](COP(=O)([O-])OP(=O)([O-])OC[C@H]3O[C@@H](N4C=NC5=C4N=CN=C5N)[C@H](O)[C@@H]3O)[C@@H](O)[C@H]2O)=C1
- H2O (WATER; mnx:WATER), H2O, charge 0, SMILES [H]O[H]

The same reaction in each source database:
- KEGG: Protoasukamycin + NADH + H+ + Oxygen <=> 4-Hydroxyprotoasukamycin + NAD+ + H2O
- MetaCyc: protoasukamycin + NADH + dioxygen + H+ => 4-hydroxyprotoasukamycin + NAD+ + H2O
- Rhea: protoasukamycin + NADH + O2 + H(+) = 4-hydroxyprotoasukamycin + NAD(+) + H2O
- ModelSEED: NADH + O2 + H+ + protoasukamycin = H2O + NAD + 4-hydroxyprotoasukamycin

Names: protoasukamycin,NADH:oxygen oxidoreductase (4-hydroxylating); protoasukamycin 4-monooxygenase
EC numbers: 1.14.13.215 (protoasukamycin 4-monooxygenase)
Source identifiers: KEGG R11155, MetaCyc RXN-17359, Rhea 49044, ModelSEED rxn46399
MetaNetX MNXR114454
